Left side:
- all-trans-octaprenol: CHEBI:147320; formula C40H66O, charge 0; SMILES CC(C)=CCC/C(C)=C/CC/C(C)=C/CC/C(C)=C/CC/C(C)=C/CC/C(C)=C/CC/C(C)=C/CC/C(C)=C/CO
- ATP [ATP(4−)]: CHEBI:30616; formula C10H12N5O13P3, charge -4; SMILES Nc1ncnc2c1ncn2[C@@H]1O[C@H](COP(=O)([O-])OP(=O)([O-])OP(=O)([O-])[O-])[C@@H](O)[C@H]1O
Right side:
- all-trans-octaprenyl phosphate [all-trans-octaprenyl phosphate(2−)]: CHEBI:147322; formula C40H65O4P, charge -2; SMILES CC(C)=CCC/C(C)=C/CC/C(C)=C/CC/C(C)=C/CC/C(C)=C/CC/C(C)=C/CC/C(C)=C/CC/C(C)=C/COP(=O)([O-])[O-]
- ADP [ADP(3−)]: CHEBI:456216; formula C10H12N5O10P2, charge -3; SMILES Nc1ncnc2c1ncn2[C@@H]1O[C@H](COP(=O)([O-])OP(=O)([O-])[O-])[C@@H](O)[C@H]1O
- H(+) [hydron]: CHEBI:15378; formula H, charge 1; SMILES [H+]
Reaction SMILES (left to right): CC(C)=CCC/C(C)=C/CC/C(C)=C/CC/C(C)=C/CC/C(C)=C/CC/C(C)=C/CC/C(C)=C/CC/C(C)=C/CO.NC1=NC=NC2=C1N=CN2[C@@H]1O[C@H](COP(=O)([O-])OP(=O)([O-])OP(=O)([O-])[O-])[C@@H](O)[C@H]1O>>CC(C)=CCC/C(C)=C/CC/C(C)=C/CC/C(C)=C/CC/C(C)=C/CC/C(C)=C/CC/C(C)=C/CC/C(C)=C/COP(=O)([O-])[O-].NC1=NC=NC2=C1N=CN2[C@@H]1O[C@H](COP(=O)([O-])OP(=O)([O-])[O-])[C@@H](O)[C@H]1O.[H+]
Status: approved, chemically balanced.

Literature: PMID:8830051

These participants make up RHEA:63468: all-trans-octaprenol + ATP = all-trans-octaprenyl phosphate + ADP + H(+)
